Ortholog: cytochrome P450 family 1 subfamily C
KEGG ortholog K17812
Symbol: CYP1C

## Functional classification
- KEGG Orthology (KO) > Brite Hierarchies > Protein families: metabolism > Cytochrome P450
- Cytochrome P450 > Cytochrome P450, animal type > CYP1 family

## Genes in model organisms
- Danio rerio (zebrafish): cyp1c2, cyp1c1

## References
- Godard CA et al. The new vertebrate CYP1C family: cloning of new subfamily members and phylogenetic analysis. Biochem Biophys Res Commun 331:1016-24 (2005) PMID:15882979 [CYP1C1]
- Goldstone JV et al. Cytochrome P450 1 genes in early deuterostomes (tunicates and sea urchins) and vertebrates (chicken and frog): origin and diversification of the CYP1 gene family. Mol Biol Evol 24:2619-31 (2007) doi:10.1093/molbev/msm200
